# LexA regulon

Organism: Jannaschia sp. CCS1
Source: RegPrecise 3
Regulator type: Transcription factor
Regulation mode: repressor
Size: 12 genes in 8 operons
Method: comparative genomics reconstruction; positions are relative to the first gene's start codon

Regulated operons:
- uvrD. Site: GAACAATCTGCGAAC at -56 (score 1.5). Genes: uvrD (Jann_2777): ATP-dependent DNA helicase II.
- imuA-imuB-dnaE2. Site: GAACAAATAGGGAAC at 10 (score 0.8). Genes: imuA (Jann_1560): Predicted RecA/RadA recombinase; imuB (Jann_1559): DNA polymerase-like protein PA0670; dnaE2 (Jann_1558): DNA polymerase III alpha subunit (EC 2.7.7.7).
- lexA. Site: GAACATACCCTGAAC at -77 (score 1.3). Genes: lexA (Jann_1874): SOS-response repressor and protease LexA (EC 3.4.21.88).
- ruvC-ruvA-ruvB. Site: GTTCGCGTTTCGTGC at 2 (score 5.2). Genes: ruvC (Jann_0964): Crossover junction endodeoxyribonuclease RuvC (EC 3.1.22.4); ruvA (Jann_0965): Holliday junction DNA helicase RuvA; ruvB (Jann_0966): Holliday junction DNA helicase RuvB.
- uvrA. Site: GTTCCTGAAACGTTC at -82 (score 4.5). Genes: uvrA (Jann_1723): Excinuclease ABC subunit A.
- PF04055. Site: GTTCTTCAAATGTTC at -9 (score 4.7). Genes: PF04055 (Jann_2549): Radical SAM domain protein.
- recA. Sites: GTTCTTGTTTTGTTT at -127 (score 4.9); GAACAAGACAAGAAC at -98 (score 0.6). Genes: recA (Jann_1986): Recombinase A.
- PF06319. Site: GTTCACCTATTGTTC at -26 (score 5). Genes: PF06319 (Jann_3406): Transcription elongation factor.

Biological process: SOS response
Effector: DNA damage
Regulator family: LexA
Regulator locus tag: Jann_1874
Regulog: LexA - Rhodobacterales
